MNXR199624: glycosylceramidase

Reaction: (S)-eriodictyol (MNXM1326) + D-glucose (MNXM1364061) = eriodictyol-7-O-beta-D-glucoside (MNXM1368636) + H2O (WATER)
Mass and charge balanced.
Compounds:
- (S)-eriodictyol (MNXM1326; chebi:28412), C15H12O6, charge 0, SMILES O=C1C[C@@H](C2=CC(O)=C(O)C=C2)OC2=C1C(O)=CC(O)=C2
- D-glucose (MNXM1364061; chebi:4167), C6H12O6, charge 0, SMILES OC[C@H]1OC(O)[C@H](O)[C@@H](O)[C@@H]1O
- eriodictyol-7-O-beta-D-glucoside (MNXM1368636; chebi:139458), C21H22O11, charge 0, SMILES O=C1C[C@@H](C2=CC(O)=C(O)C=C2)OC2=C1C(O)=CC(O[C@@H]1O[C@H](CO)[C@@H](O)[C@H](O)[C@H]1O)=C2
- H2O (WATER; mnx:WATER), H2O, charge 0, SMILES [H]O[H]
EC numbers: 3.2.1.62 (glycosylceramidase)

The same reaction in each source database:
- MetaCyc RXN-22892: eriodictyol 7-O-beta-D-glucoside + H2O => (2S)-eriodictyol + D-glucopyranose + H+
